Organism: Salmonella arizonae (strain ATCC BAA-731 / CDC346-86 / RSK2980)

Member: Cyclic pyranopterin monophosphate synthase, gene moaC (SARI_02121), UniProt A9MIU5, EC 4.6.1.17
  (8S)-3',8-cyclo-7,8-dihydroguanosine 5'-triphosphate = cyclic pyranopterin phosphate + diphosphate [RHEA:49580]
  Function: Catalyzes the conversion of (8S)-3',8-cyclo-7,8-dihydroguanosine 5'-triphosphate to cyclic pyranopterin monophosphate (cPMP).
  Evidence for the pathway: by sequence model

Pathway: molybdopterin biosynthesis (cofactor biosynthesis) in Salmonella arizonae (strain ATCC BAA-731 / CDC346-86 / RSK2980).
